HOPS complex
Homo sapiens, CORUM

The mammalian HOPS complex is recruited to membranes by binding to the RAB7 effector RILP (PMID:26463206). Autophagy is a cellular surveillance mechanism to combat invading pathogens. SARS-CoV-2 protein ORF3 inhibits autophagy by directly interacting with the VPS39 subunit of the HOPS complex, thereby preventing the HOPS complex from interacting with the SNARE protein STX17 required for autolysosome formation. (PMID:33422265)

Synonyms: Homotypic fusion and vacuole protein sorting complex; Endosomal tethering complex HOPS
Functions: modulation by virus of host process; endosomal vesicle fusion; regulation of SNARE complex assembly; defense response to virus; autophagosome-lysosome fusion; vesicle tethering
Disease: Missense mutations in the gene VPS11 are associated with hypomyelination and developmental delay (PMID:26307567).
Cell line: MelJuSo cell
Purification: coimmunoprecipitation
Reference: PMID 26463206

Subunits (6):
- VPS16 (VPS16 core subunit of CORVET and HOPS complexes): Vacuolar protein sorting-associated protein 16 homolog
- VPS39 (VPS39 subunit of HOPS complex): Vam6/Vps39-like protein
- VPS33A (VPS33A core subunit of CORVET and HOPS complexes): Vacuolar protein sorting-associated protein 33A
- VPS18 (VPS18 core subunit of CORVET and HOPS complexes): Vacuolar protein sorting-associated protein 18 homolog
- VPS11 (VPS11 core subunit of CORVET and HOPS complexes): Vacuolar protein sorting-associated protein 11 homolog
- VPS41 (VPS41 subunit of HOPS complex): Vacuolar protein sorting-associated protein 41 homolog
